jujuboside A
Rattus norvegicus, Comparative Toxicogenomics Database, MeSH C087808

Interactions in context:
- jujuboside A inhibits the reaction [lipopolysaccharide, E coli O55-B5 results in increased expression of BAX protein] (PMID 36502962)
- jujuboside A inhibits the reaction [lipopolysaccharide, E coli O55-B5 results in decreased expression of BCL2 protein] (PMID 36502962)

Effects on cell and tissue processes:
- jujuboside A inhibits the reaction [lipopolysaccharide, E coli O55-B5 results in increased apoptotic process], in Myocytes, Cardiac, Cells, Cultured (PMID 36502962)
- jujuboside A inhibits the reaction [lipopolysaccharide, E coli O55-B5 results in decreased cellular metabolic process], in Myocytes, Cardiac, Cells, Cultured (PMID 36502962)
- jujuboside A inhibits the reaction [lipopolysaccharide, E coli O55-B5 results in decreased cellular metabolic process], in Myoblasts, Cell Line (PMID 36502962)
